MNXR178502: RXN0-6503.c

Reaction: ENVZ-MONOMER (MNXM511774) + PHOSPHO-OMPR (MNXM680539) = OMPR-MONOMER (MNXM588486) + PHOSPHO-ENVZ (MNXM680527)
Not balanced or not checked.

The same reaction in each source database:
- ModelSEED rxn28764 (RXN0-6503.c): OMPR-MONOMER + PHOSPHO-ENVZ = ENVZ-MONOMER + PHOSPHO-OMPR
